Organism: Rattus norvegicus
Source: CORUM
Cell line: pancreas
Purification: coimmunoprecipitation
Reference: PMID 14759764

Subunits (5):
- Aqp1 (aquaporin 1): Aquaporin-1 
- Clcn2 (chloride voltage-gated channel 2): Chloride channel protein 2 
- Gnai3 (G protein subunit alpha i3): Guanine nucleotide-binding protein G
- Kcnj8 (potassium inwardly-rectifying channel, subfamily J, member 8): ATP-sensitive inward rectifier potassium channel 8
- Pla2g2a (phospholipase A2 group IIA): Phospholipase A2, membrane associated 

Complex: AQP-1 regulatory complex
Functions: ion transport; channel activity; secretion; secretion by cell
